mytilan
organism not stated, Comparative Toxicogenomics Database, MeSH C030207

Mytilan results in increased expression of protein:
- CSF2RA (PMID 15002173)

Effects on cell and tissue processes:
- mytilan results in increased neutrophil activation involved in immune response, in Neutrophils (PMID 15002173)
